Candidate Mus musculus genes, from OCR of the figure and alias matching: fc, Egfr, ras, Unk

Caption: Pattern diagram of monoclonal antibody mechanism. (A) Immune checkpoint (PD-1/PD-L1) mechanism (B) antibody-dependent cellular cytotoxicity (ADCC), and complement-dependent cytotoxicity (CDC) (C) affect the signaling pathway within tumor cells (created with Biorender).
Paper: A Comparative and Comprehensive Review of Antibody Applications in the Treatment of Lung Disease. Yuefeng Wu, et al. Life (Basel). 2022 Jan;12(1):130. PMC8778790, F4
Pathway figure: Comparative and Comprehensive Review of Antibody Applications in the Treatment of Lung Disease
